MNXR201584: reaction in the MetaNetX namespace

Reaction: bradykinin(1-7) + L-Phe-L-Arg = bradykinin + H2O
Mass and charge balanced.

The same reaction in each source database:
- Rhea 71451: bradykinin + H2O = L-Phe-L-Arg + bradykinin(1-7)
